TUBAP2 (Homo sapiens): relations recorded in Comparative Toxicogenomics Database

TUBAP2 is affected by palbociclib [PMID 22869556]; sodium arsenite [PMID 34032870]; thapsigargin [PMID 29453283]; tunicamycin [PMID 29453283]; zoledronic acid [PMID 24714768].